Organism: Sorangium cellulosum (strain So ce56) (Polyangium cellulosum (strain So ce56))

Sub-pathway: (S)-tetrahydrodipicolinate from L-aspartate
Step 3 of 4: 4-hydroxy-tetrahydrodipicolinate synthase, gene dapA (sce8027), UniProt A9FHA5, EC 4.3.3.7
  L-aspartate 4-semialdehyde + pyruvate = (2S,4S)-4-hydroxy-2,3,4,5-tetrahydrodipicolinate + H2O + H(+) [RHEA:34171]
  Location: Cytoplasm
  Evidence for the pathway: by sequence model

Pathway: L-lysine biosynthesis via DAP pathway (amino-acid biosynthesis) in Sorangium cellulosum (strain So ce56) (Polyangium cellulosum (strain So ce56)).
